Relations of Homo sapiens APOC4 in Comparative Toxicogenomics Database, through Pathway Commons

APOC4 is affected by 1-naphthyl isothiocyanate [PMID 27344345]; 4-hydroxyphenyl retinamide [PMID 16671099]; GW 4064 [PMID 30611723]; GW 7647 [PMID 30611723]; Resveratrol [PMID 23557933]; benzo[a]pyrene [PMID 27901495]; bisphenol A [PMID 24768697, 25181051, 29275510, 30245210, 33221593]; chenodeoxycholic acid [PMID 27174168]; chlorpromazine [PMID 27344345]; cyclosporin A [PMID 27344345]; farnesol [PMID 30611723]; methylmercury chloride [PMID 28001369]; oleic acid [PMID 30611723]; paracetamol [PMID 26690555]; phenobarbital [PMID 35881160]; progesterone [PMID 18037150]; sarin [PMID 19522546].